An enzyme

## Reaction
ATP + H2O + K+[side 1] = ADP + phosphate + K+[side 2]

## Substrates
ATP; H2O; K+[side 1]

## Products
ADP; phosphate; K+[side 2]

This enzyme is P-type K+ transporter.
EC 7.2.2.6
Class: Translocases > Catalysing the translocation of inorganic cations > Linked to the hydrolysis of a nucleoside triphosphate
Systematic name: ATP phosphohydrolase (P-type, K+-importing)
Also called: K+-translocating Kdp-ATPase; multi-subunit K+-transport ATPase; K+-transporting ATPase; potassium-importing ATPase; K+-importing ATPase

## Comment
A P-type ATPase that undergoes covalent phosphorylation during the transport cycle. A bacterial enzyme that is involved in K+ import. The probable stoichiometry is one ion per ATP hydrolysed.

## Orthologs
potassium-transporting ATPase ATP-binding subunit (kdpB, K01547): E. coli kdpB

## History
EC 7.2.2.6 created 2000 as EC 3.6.3.12, transferred 2018 to EC 7.2.2.6

## References
Siebers A and Altendorf K. Characterization of the phosphorylated intermediate of the K+-translocating Kdp-ATPase from Escherichia coli. J Biol Chem 264:5831-8 (1989) PMID:2522440
Gassel M et al. Assembly of the Kdp complex, the multi-subunit K+-transport ATPase of Escherichia coli. Biochim Biophys Acta 1415:77-84 (1998) PMID:9858692
Huang CS et al. Crystal structure of the potassium-importing KdpFABC membrane complex. Nature 546:681-685 (2017) PMID:28636601
